# TRAF6
Type: protein
Organism: Homo sapiens
Identifier: Q9Y4K3
Protein name: TNF receptor-associated factor 6

Curated causal relations that act on it:
1. AMBRA1 (Activating molecule in BECN1-regulated autophagy protein 1) up-regulates the activity of TRAF6 by binding; regulator modified by dephosphorylation:Ser52.
  Evidence (PMID 23524951; Homo sapiens, HEK-293 cell): In this condition, AMBRA1, interacting with the E3-ligase TRAF6, supports ULK1 ubiquitylation by LYS-63-linked chains, and its subsequent stabilization, self-association and function.
2. IL1RL1 (Interleukin-1 receptor-like 1) up-regulates the activity of TRAF6 by binding.
  Evidence (PMID 16286016; Homo sapiens, HEK-293 cell): As shown in Figure 3D, MyD88, IRAK, IRAK4, and TRAF6 are all recruited to ST2 upon IL-33 stimulation.
3. IRAK1 (Interleukin-1 receptor-associated kinase 1) up-regulates the activity of TRAF6 by binding.
  Evidence (PMID 8837778; Homo sapiens, HEK-293 cell): Il-1 treatment of 293 cells induces the association of traf6 with irak.
  Evidence (PMID 12242293; Homo sapiens): We now find that the phosphorylated IRAK in turn recruits TRAF6 to the receptor complex (complex I), which differs from the previous concept that IRAK interacts with TRAF6 after it leaves the receptor. IRAK then brings TRAF6 to TAK1
4. MYD88 (Myeloid differentiation primary response protein MyD88) up-regulates the activity of TRAF6 by binding.
  Evidence (PMID 28404732; Homo sapiens): In innate immunity, nearly all Toll-like receptors (TLRs), as well as the receptors of the interleukin 1 (IL-1) family of cytokines, initiate signaling by recruiting the adaptor protein MyD88. This is followed by the interaction of IL-1-receptor (IL-R)-associated kinase 4 (IRAK4) with MyD88 and then the interaction of other IRAK family members with IRAK4, to form an oligomeric complex, termed the Myddosome (8, 9). IRAK1 and IRAK2 can then interact with TRAF6 (10, 11) and induce TRAF6 dimerization (12), which triggers the activation of its E3 ligase activity
5. RIPK1 (Receptor-interacting serine/threonine-protein kinase 1) up-regulates the activity of TRAF6 by binding.
  Evidence (PMID 20404851; Homo sapiens): Collectively, TRIF forms a multiprotein signaling complex along with TRAF6, TRADD, Pellino-1 and RIP1 for the activation of TAK1, which in turn activates the NF-_B and MAPK pathways.
6. RIPK2 (Receptor-interacting serine/threonine-protein kinase 2) up-regulates the activity of TRAF6 by binding.
  Evidence (PMID 33935757; Homo sapiens, intestine-407 cell): Binding of bacterial MDP or viral RNA to NOD2 results in the association of RIPK2 with TRAF6 and subsequent activation of TRAF6.
7. TDP2 (Tyrosyl-DNA phosphodiesterase 2) up-regulates the activity of TRAF6 by binding.
  Evidence (PMID 21980489; Homo sapiens, HEK-293T cell): TTRAP associates with TRAF6.The TAK1-TTRAP-TRAF6 complex is stabilized by ubiquitylation and recruited to TβRI.
8. TGFBR1 (TGF-beta receptor type-1) up-regulates the activity of TRAF6 by binding.
  Evidence (PMID 18758450; Homo sapiens, HEK-293T cell): Here we report that the ubiquitin ligase (e3) traf6 interacts with a consensus motif present in tbetari. The tbetari-traf6 interaction is required for tgf-beta-induced autoubiquitylation of traf6 and subsequent activation of the tak1-p38/jnk pathway, which leads to apoptosis.
  Evidence (PMID 18922473; Homo sapiens, HEK-293 cell): We report here that TRAF6 is specifically required for the Smad-independent activation of JNK and p38 and its carboxyl TRAF homology domain physically interacts with TGF-² receptors
9. TIRAP (Toll/interleukin-1 receptor domain-containing adapter protein) up-regulates the activity of TRAF6 by binding.
  Evidence (PMID 19592497; Homo sapiens, BTO:0006328): Mal interaction with TRAF6 is required for NF-κB transactivation
10. TRIP6 (Thyroid receptor-interacting protein 6) up-regulates the activity of TRAF6 by binding.
  Evidence (PMID 34983535; Homo sapiens, THP-1 cell): Our results revealed that TRIP6 could enhance TRAF6 oligomerization and TRAF6 autoubiquitination through its interaction
11. UBE2V1 (Ubiquitin-conjugating enzyme E2 variant 1) up-regulates the activity of TRAF6 by binding.
  Evidence (PMID 11057907; Homo sapiens, HEK-293 cell): We find that traf6, a ring domain protein, functions together with ubc13/uev1a to catalyze the synthesis of unique polyubiquitin chains linked through lysine-63 (k63) of ubiquitin
12. RPS6KA3 (Ribosomal protein S6 kinase alpha-3) up-regulates the activity of TRAF6 by phosphorylation at Ser46 (TASTGNLsSSFMEEI).
  Evidence (PMID 29563609; Homo sapiens): These results demonstrate that TRAF6 K63 ubiquitination might be regulated by an RSK2 mediated phosphorylation dependent mechanism and phosphorylation of TRAF6 at Ser46, 47 and 48 enhances its ubiquitin mediated inflammation signaling.
13. SRC (Proto-oncogene tyrosine-protein kinase Src) up-regulates the activity of TRAF6 by phosphorylation at Tyr326 (KMETQSMyVSELKRT), Tyr353 (AQQCNGIyIWKIGNF), Tyr288 (SVIPDSGyISEVRNF), Tyr381 (VIHSPGFyTGKPGYK), Tyr473 (RNPKGFGyVTFMHLE), Tyr68 (DPPLESKyECPICLM).
  Evidence (PMID 37977223; Homo sapiens, HEK-293T cell): To gain further insights into the molecular mechanisms, we employed mass spectrometry to identify the specific tyrosine residues of Traf6 that are phosphorylated by c-Src.By mutating these phosphorylation sites to phenylalanine, we disrupted Traf6-mediated polyubiquitination and subsequently observed the inactivation of AEP. This finding suggests that the phosphorylation of Traf6 by c-Src is crucial for AEP activation.
14. RUNX3 (Runt-related transcription factor 3) increases the expression of TRAF6 by transcriptional regulation (indirect).
  Evidence (PMID 17956589; Homo sapiens, MKN-1 cell): Comprehensive analysis using a cDNA microarray showed that RUNX3 upregulated 17 apoptosis-related genes (including FADD, TRAF6, caspase-2, ING1, ING4, Calpain 10, and DNase1) and downregulated 135 apoptosis-related genes (including FLIP, PEA15, TXN2, HSPD1, IKK, and TIAL1) in MKN-1 cells.
15. TRAF6 (TNF receptor-associated factor 6) up-regulates the activity of TRAF6 by ubiquitination.
  Evidence (PMID 18758450; Homo sapiens): Here we report that the ubiquitin ligase (e3) traf6 interacts with a consensus motif present in tbetari. The tbetari-traf6 interaction is required for tgf-beta-induced autoubiquitylation of traf6 and subsequent activation of the tak1-p38/jnk pathway, which leads to apoptosis.
  Evidence (PMID 17135271; Homo sapiens, HEK-293 cell): These data establish a signaling cascade in which regulated site-specific Lys-63-linked TRAF6 auto-ubiquitination is the critical upstream mediator of IKK.
16. TRIM23 (E3 ubiquitin-protein ligase TRIM23) up-regulates the activity of TRAF6 by ubiquitination.
  Evidence (PMID 19176615; Homo sapiens, hairy cell leukemia cell): We show here that the upregulation of NF-kappaB by UL144 is dependent upon cellular tripartite motif 23 (TRIM23) protein. We propose a mechanism by which UL144 activates NF-kappaB through a direct interaction with the cellular protein TRIM23 in a complex containing TRAF6. we propose that TRIM23 mediates TRAF6 autoubiquitination in the presence of UL144, resulting in the virally controlled activation of NF-κB stimulation at early times of HCMV infection.
17. Ub:E2 (complex: E2 conjugating enzyme, Ubiquitin) up-regulates the activity of TRAF6 by ubiquitination.
  Evidence (PMID 34199813; Homo sapiens): The ubiquitination process is mediated sequentially by three classes of enzymes consisting of a Ub-activating enzyme E1, a Ub-conjugating enzyme E2, and a Ub ligase E3. Ub is first activated by E1 in an adenosine 5′-triphosphate (ATP)-dependent manner t
18. 9b (ORF9b protein, Severe acute respiratory syndrome-related coronavirus) destabilizes TRAF6 (indirect).
  Evidence (PMID 25135833; Homo sapiens): SARS-coronavirus Open Reading frame-9b Suppresses Innate Immunity by Targeting Mitochondria and the MAVS/TRAF3/TRAF6 Signalosome. Acting on mitochondria, ORF-9b targets the mitochondrial-associated adaptor molecule MAVS signalosome by usurping PCBP2 and the HECT domain E3 ligase AIP4 to trigger the degradation of MAVS, TRAF3, and TRAF 6.
19. INPP5D (Phosphatidylinositol 3,4,5-trisphosphate 5-phosphatase 1) down-regulates the activity of TRAF6 by binding.
  Evidence (PMID 24817116; Homo sapiens, HEK-293 cell): Of note, SHIP1 was associated with TRAF6 in co-transfected HEK293T cells (Fig. 6A). Moreover, SHIP1 overexpression suppressed TRAF6 autoubiquitination in a dose-dependent manner
20. NASP (Nuclear autoantigenic sperm protein) down-regulates the activity of TRAF6 by binding.
  Evidence (PMID 29733298; Homo sapiens, THP-1 cell): SNASP inhibits TLR4-induced NF-κB activation through TRAF6.Reciprocal immunoprecipitation and Western blot analyses confirmed that endogenous sNASP binds to TRAF6 in human monocyte cell line THP-1 (Figure 1B).Here, we show that somatic nuclear autoantigenic sperm protein (sNASP) binds to TRAF6 to prevent TRAF6 autoubiquitination in unstimulated macrophages. Following LPS stimulation, a complex consisting of sNASP, TRAF6, IRAK4, and casein kinase 2 (CK2) is formed. CK2 phosphorylates sNASP at serine 158, allowing sNASP to dissociate from TRAF6. Free TRAF6 is then autoubiquitinated, followed by activation of downstream signaling pathways.
21. NLRX1 (NLR family member X1) down-regulates the activity of TRAF6 by binding.
  Evidence (PMID 21703539; Homo sapiens): Immunoprecipitation experiments showed that NLRX1 interacted with TRAF6 and TRAF3, but not with TRAF2 or TRAF5. These results further suggest that NLRX1 specifically inhibits TLR-induced TRAF6-dependent NF-kB signaling through targeting TRAF6.
22. NOTCH2 (Neurogenic locus notch homolog protein 2) down-regulates the activity of TRAF6 by binding.
  Evidence (PMID 31699119; Homo sapiens, nasopharyngeal carcinoma cell line): NOTCH2 attenuated the TRAF6-AKT signaling axis via an interaction between the NOTCH2 intracellular domain (N2ICD) and TRAF6, which inhibited epithelial-mesenchymal transition (EMT) and eventually suppressed NPC metastasis.
23. BPLF1 (Large tegument protein deneddylase, Human herpesvirus 4 strain B95-8) down-regulates the activity of TRAF6 by deubiquitination.
  Evidence (PMID 23365429; Homo sapiens, HEK-293 cell): EBV-encoded BPLF1 interacts with and deubiquitinates TRAF6 to inhibit NF-κB signaling during lytic infection. Once lytic replication is induced, BPLF1 then deubiquitinates and inactivates TRAF6 to further block NF-κB signaling, promoting efficient viral genome replication.
24. CYLD (Ubiquitin carboxyl-terminal hydrolase CYLD) down-regulates TRAF6 by deubiquitination.
  Evidence (PMID 12917689; Homo sapiens, skin): The nf-kappab activation by cyld is mediated, at least in part, by the deubiquitination and inactivation of tnfr-associated factor 2 (traf2) and, to a lesser extent, traf6.
25. Papain-like proteinase (Replicase polyprotein 1ab, Severe acute respiratory syndrome-related coronavirus) down-regulates the activity of TRAF6 by deubiquitination.
  Evidence (PMID 31226023; Homo sapiens): Also, SARS-CoVPLPro catalyzed deubiquitination ofTNF-receptor-associatedfactor3(TRAF3)and TRAF6, thereby suppressing IFN-I and proinflammatory cytokines induced by TLR7 agonist
26. TNFAIP3 (Tumor necrosis factor alpha-induced protein 3) down-regulates the activity of TRAF6 by deubiquitination.
  Evidence (PMID 18164316; Homo sapiens): A20 is a deubiquitinating enzyme (dub) for lys63-linked polyubiquitinated signaling mediators such as traf6
27. GSK3B (Glycogen synthase kinase-3 beta) destabilizes TRAF6 by phosphorylation at Thr266 (ARHLQENtQSHMRML).
  Evidence (PMID 30806153; Homo sapiens, HEK-293T cell): TRAF6 was phosphorylated at Thr266 by GSK3B in most clinical CRC, which triggered K48-linked polyubiquitination and degradation of TRAF6 and thereby attenuated its inhibitory activity towards the autophagy-dependent CTNNB1 signaling.
28. TRIM38 (E3 ubiquitin-protein ligase TRIM38) destabilizes TRAF6 by polyubiquitination.
  Evidence (PMID 22323536; Homo sapiens, HEK-293 cell): As an E3 ligase, TRIM38 bound to TRAF6 and promoted K48-linked polyubiquitination, which led to the proteasomal degradation of TRAF6.
29. PELI3 (E3 ubiquitin-protein ligase pellino homolog 3) down-regulates the quantity of TRAF6 by ubiquitination.
  Evidence (PMID 25526310; Homo sapiens): Finally, we used coexpression studies to directly demonstrate that Pellino3 inhibits the ability of wild-type TRAF6 to stabilize HIF-1alpha but not the stabilizing effects of the K124A TRAF6 mutant that is resistant to ubiquitination. In the present study, Pellino3 ubiquitinates TRAF6 with lysine 63-linked polyubiquitin chains to block the interaction of TRAF6 with HIF-1α.
30. STUB1 (E3 ubiquitin-protein ligase CHIP) destabilizes TRAF6 by ubiquitination.
  Evidence (PMID 24578159; Homo sapiens): CHIP promotes TRAF6 ubiquitination and degradation. These results suggest that CHIP negatively regulates the stability of TRAF6.